Type: protein
Organism: Homo sapiens

Curated causal relations that act on it:
1. SIRT2 (NAD-dependent protein deacetylase sirtuin-2) up-regulates the activity of [this protein] by deacetylation at Lys100 (GGLTGLNkAETAAKH).
  Evidence (PMID 24786789; Homo sapiens): Here we report that PGAM is acetylated at lysine 100 (K100), an active site residue that is invariably conserved from bacteria, to yeast, plant, and mammals. K100 acetylation is detected in fly, mouse, and human cells and in multiple tissues and decreases [this protein] activity. The cytosolic protein deacetylase sirtuin 2 (SIRT2) deacetylates and activates [this protein].
2. PAK1 (Serine/threonine-protein kinase PAK 1) destabilizes [this protein] by phosphorylation at Ser118 (QVKIWRRsFDIPPPP).
  Evidence (PMID 24567357; Homo sapiens): The ability of Pak1 to phosphorylate wild-type [this protein] was increased after exposure of the cells to etoposide (XREF_FIG). Bar, 20 µm. (E) Primary mouse embryonic fibroblasts at early passages were treated with 20 µM etoposide in the presence of 20 µM MG132, and cell lysates were immunoblotted with antibodies against Pak1 and phospho-Ser118 in phosphoglycerate mutase as indicated. (F) Pak1 kinase phosphorylates [this protein] at Ser118 in vitro.

Regulated entity: PGAM2
Identifier: P15259
Protein name: Phosphoglycerate mutase 2